Cannabis
KEGG drug D12659
Also called: Marijuana

Properties
* Source: Cannabis sativa
* Component: Tetrahydrocannabinol, Cannabidiol

Efficacy
* Analgesic, Anticonvulsant, Anti-emetic, Antiepileptic, Pain relief

Classification
* Narcotics and psychotropics in Japan [br08308.html] > Opium and Cannabis

Comment
* Dried or resinfied or liquefied corollas and leaves of the hemp plant
* Major component: Tetrahydrocannabinol, Cannabidiol

Cross-references
* PubChem: 497621072
